EC 4.2.3.1: threonine synthase (BRENDA) (part 2 of 2)
Reaction: O-phospho-L-homoserine + H2O = L-threonine + phosphate

Protein in Beta vulgaris: var. altissima [Madison 1976]
Natural substrates and products in Beta vulgaris: O-phospho-L-homoserine -> ? (involved in allocation of phosphohomoserine between cystathione and threonine pathways) [Madison 1976]
Substrates and products in Beta vulgaris: O-phospho-L-homoserine + H2O => L-threonine + phosphate [Madison 1976]
Activators (+) in Beta vulgaris: S-adenosylmethionine (allosteric activator, 14fold increase of Vmax, 8% decrease of substrate Km at 0.5 mM) [Madison 1976]
Inhibitors (-) in Beta vulgaris: L-cysteine (stereospecific, inhibits S-adenosylmethionine activation) [Madison 1976]
KM in Beta vulgaris: 1.3-2.7 mM for O-phosphohomoserine [Madison 1976]
Source tissue in Beta vulgaris: leaf [Madison 1976]
pH optimum in Beta vulgaris: 7.3 (enzyme assay at) [Madison 1976]
Temperature optimum in Beta vulgaris: 30 °C (enzyme assay at) [Madison 1976]

Protein in Saccharomyces cerevisiae: studied in [Garrido-Franco 2002]; THR4 (P16120) [Kaur 2017]
Natural substrates and products in Saccharomyces cerevisiae: O-phospho-L-homoserine + H2O -> L-threonine + phosphate (final step of threonine biosynthesis) [Garrido-Franco 2002]; O-phospho-L-homoserine + H2O -> L-threonine + phosphate [Kaur 2017]
Substrates and products in Saccharomyces cerevisiae: O-phospho-L-homoserine + H2O -> L-threonine + phosphate [Garrido-Franco 2002]
Cofactors in Saccharomyces cerevisiae: pyridoxal 5'-phosphate [Kaur 2017]
Metals and ions in Saccharomyces cerevisiae: Zn2+ (contains a zinc ribbon domain) [Kaur 2017]
Crystal structure in Saccharomyces cerevisiae: sitting-drop vapour-diffusion method, crystal structure at 2.7 A resolution [Garrido-Franco 2002]

Protein in Oryza sativa: studied in [Sikdar 2010]
Substrates and products in Oryza sativa: O-phospho-L-homoserine + H2O -> L-threonine + phosphate [Sikdar 2010]
Cofactors in Oryza sativa: pyridoxal 5'-phosphate [Sikdar 2010]
Subunits in Oryza sativa: x * 57200, calculated [Sikdar 2010]
Molecular weight in Oryza sativa: 57200 Da (x * 57200, calculated) [Sikdar 2010]
pI in Oryza sativa: 6.6 (calculated) [Sikdar 2010]
Cloning in Oryza sativa: expressed in Escherichia coli Gif41 (thrC mutant) [Sikdar 2010]
Names used in Oryza sativa: threonine synthase [Sikdar 2010]

Protein in Arabidopsis sp.: studied in [Avraham 2005]
Reaction and mechanism in Arabidopsis sp.: O-phospho-L-homoserine + H2O = L-threonine + phosphate (reaction proceeds via phosphate removal and isomerization from primary to secondary alcohol) [Avraham 2005]
Natural substrates and products in Arabidopsis sp.: O-phospho-L-homoserine + H2O -> L-threonine + phosphate (threonine synthesis in eukaryotes) [Avraham 2005]
Specific activity in Arabidopsis sp.: threonine synthase is significantly increased in recombinant overexpressing cells compared to expression in wild-type plants, ranging from 4.3fold in cell line S4, 5.1fold in cell line S3 and 7.1fold in cell line S1 [Avraham 2005]
Source tissue in Arabidopsis sp.: leaf (rosette leaves) [Avraham 2005]
Cloning in Arabidopsis sp.: overexpression under the control of the 35S cauliflower mosaic virus promotor in Arabidopsis sp. plants [Avraham 2005]
Names used in Arabidopsis sp.: threonine synthase [Avraham 2005]

Protein in Thermus thermophilus HB8 / ATCC 27634 / DSM 579: studied in [Omi 2003]; TTHA0491 (Q5SL02) [Murakawa 2011]
Substrates and products in Thermus thermophilus HB8 / ATCC 27634 / DSM 579: O-phospho-L-homoserine + H2O -> L-threonine + phosphate [Omi 2003]; L-vinylglycine + phosphate + H2O -> L-threonine + phosphate (in the presence of phosphate, L-threonine is formed with kcat and reaction specificity comparable with those when O-phospho-L-homoserine is used as the substrate. In the absence of phosphate or when sulfate is used in place of phosphate, only the side reaction product, alpha-ketobutyrate, is formed. Compared with the more acidic sulfate ion, the phosphate ion decreases the energy levels of the transition states of the addition of water at the Cbeta of the PLP-alpha-aminocrotonate aldimine and the transaldimination to form L-threonine. Threonine synthase is in the closed form, when the substrate and the intermediates are bound to the enzyme) [Murakawa 2011]; O-phospho-L-homoserine + H2O -> L-threonine + phosphate (product: reaction is 99% specific for L-threonine formation. Minor product is 2-ketobutanoate) [Murakawa 2011]

Protein in Cryptococcus neoformans: studied in [Kingsbury 2008]
Variants in Cryptococcus neoformans: Cryptococcus neoformans homoserine and/or threonine biosynthetic genes encoding aspartate kinase (HOM3), homoserine kinase (THR1) and threonine synthase (THR4) are attempted to disrupt. However, each gene proves recalcitrant to disruption, indicating that these genes are essential for Cryptococcus neoformans growth [Kingsbury 2008]
Application in Cryptococcus neoformans: medicine (the necessity of homoserine and/or threonine biosynthetic genes encoding aspartate kinase (HOM3), homoserine kinase (THR1) and threonine synthase (THR4) for Cryptococcus neoformans growth, particularly at physiologically relevant temperatures, makes threonine biosynthetic genes ideal anti-cryptococcal drug targets) [Kingsbury 2008]
Names used in Cryptococcus neoformans: THR4 [Kingsbury 2008]; threonine synthase [Kingsbury 2008]

Protein in Raphanus sativus: studied in [Madison 1976]
Substrates and products in Raphanus sativus: O-phospho-L-homoserine + H2O => L-threonine + phosphate [Madison 1976]
KM in Raphanus sativus: 1.3-2.7 mM for O-phosphohomoserine [Madison 1976]
Source tissue in Raphanus sativus: leaf [Madison 1976]

Protein in Aquifex aeolicus: thrC2 (O66740) [Kaur 2017]
Natural substrates and products in Aquifex aeolicus: O-phospho-L-homoserine + H2O -> L-threonine + phosphate [Kaur 2017]
Cofactors in Aquifex aeolicus: pyridoxal 5'-phosphate [Kaur 2017]
Metals and ions in Aquifex aeolicus: Zn2+ (contains a zinc ribbon domain) [Kaur 2017]

Protein in Brucella melitensis: BMEI1450 (Q8YFS0) (biotype 1) [Kaur 2017]
Natural substrates and products in Brucella melitensis: O-phospho-L-homoserine + H2O -> L-threonine + phosphate [Kaur 2017]
Cofactors in Brucella melitensis: pyridoxal 5'-phosphate [Kaur 2017]
Metals and ions in Brucella melitensis: Zn2+ (contains a zinc ribbon domain) [Kaur 2017]

Protein in Burkholderia thailandensis: thrC (Q2SWH9) [Kaur 2017]
Natural substrates and products in Burkholderia thailandensis: O-phospho-L-homoserine + H2O -> L-threonine + phosphate [Kaur 2017]
Cofactors in Burkholderia thailandensis: pyridoxal 5'-phosphate [Kaur 2017]
Metals and ions in Burkholderia thailandensis: Zn2+ (contains a zinc ribbon domain) [Kaur 2017]

Protein in Mycobacterium tuberculosis H37Rv: thrC (P9WG59) [Covarrubias 2008, Kaur 2017]
Natural substrates and products in Mycobacterium tuberculosis H37Rv: O-phospho-L-homoserine + H2O -> L-threonine + phosphate [Kaur 2017]
Substrates and products in Mycobacterium tuberculosis H37Rv: O-phospho-L-homoserine + H2O -> L-threonine + phosphate [Covarrubias 2008]

Protein in Brucella melitensis 16M: BMEI1450 (Q8YFS0) (biotype 1) [Kaur 2017]
Natural substrates and products in Brucella melitensis 16M: O-phospho-L-homoserine + H2O -> L-threonine + phosphate [Kaur 2017]

Protein in Burkholderia thailandensis ATCC 700388: thrC (Q2SWH9) [Kaur 2017]
Natural substrates and products in Burkholderia thailandensis ATCC 700388: O-phospho-L-homoserine + H2O -> L-threonine + phosphate [Kaur 2017]

References:
[Madison 1976] Madison, J.T.; Thompson, J.F. Threonine synthetase from higher plants: stimulation by S-adenosylmethionine and inhibition by cysteine (1976), Biochem. Biophys. Res. Commun., 71, 684-691.
[Garrido-Franco 2002] Garrido-Franco, M.; Ehlert, S.; Messerschmidt, A.; Marinkovic, S.; Huber, R.; Laber, B.; Bourenkov, G.P.; Clausen, T. Structure and function of threonine synthase from yeast (2002), J. Biol. Chem., 277, 12396-12405.
[Omi 2003] Omi, R.; Goto, M.; Miyahara, I.; Mizuguchi, H.; Hayashi, H.; Kagamiyama, H.; Hirotsu, K. Crystal structures of threonine synthase from Thermus thermophilus HB8: conformational change, substrate recognition, and mechanism (2003), J. Biol. Chem., 278, 46035-46045.
[Avraham 2005] Avraham, T.; Amir, R. The expression level of threonine synthase and cystathionine-gamma-synthase is influenced by the level of both threonine and methionine in Arabidopsis plants (2005), Transgenic Res., 14, 299-311.
[Kingsbury 2008] Kingsbury, J.M.; McCusker, J.H. Threonine biosynthetic genes are essential in Cryptococcus neoformans (2008), Microbiology, 154, 2767-2775.
[Sikdar 2010] Sikdar, M.; Kim, J. Functional analysis of a gene encoding threonine synthase from rice (2010), Afr. J. Biotechnol., 9, 1122-1129.
[Murakawa 2011] Murakawa, T.; Machida, Y.; Hayashi, H. Product-assisted catalysis as the basis of the reaction specificity of threonine synthase (2011), J. Biol. Chem., 286, 2774-2784.
[Covarrubias 2008] Covarrubias, A.S.; Högbom, M.; Bergfors, T.; Carroll, P.; Mannerstedt, K.; Oscarson, S.; Parish, T.; Jones, T.A.; Mowbray, S.L. Structural, biochemical, and in vivo investigations of the threonine synthase from Mycobacterium tuberculosis (2008), J. Mol. Biol., 381, 622-633.
[Kaur 2017] Kaur, G.; Subramanian, S. Evolutionary analysis of a novel zinc ribbon in the N-terminal region of threonine synthase (2017), Cell Cycle, 16, 1918-1926 .